# hsa-miR-3162-3p

Organism: Homo sapiens
Source: miRTarBase
Content: experimentally tested microRNA to target interactions; genes are those of the organism named

Repressed targets with strong evidence (1):
- CTNNB1 (catenin beta 1): Luciferase reporter assay, qRT-PCR, Western blot (site AACUUCAGAAAGACUUGGUUGGUAGGGUGGGUG, AACUAUUUCCCAUAUGUAUGGGUAGGGUAA); PMID 26959414

Weak evidence from HITS-CLIP, PMID 19536157 (12):
TAOK1 MARK4 UBD ZBTB16 NEBL APOA5 SDK2 BTLA DMRTB1 IGF2 HARS1 CYSLTR2

Weak evidence from HITS-CLIP, PMID 23824327 (18):
KCNJ10, CACNA1G, ERCC6L2, SPRY4, CNNM3, POU2F2, ZNF793, CCDC9B, TFAP2A, DCTN5, PPM1A, GABARAPL3, HSPA2, TBR1, CELSR3, USF3, RPAP2, PALLD

Weak evidence from PAR-CLIP, PMID 20371350 (1):
GATAD2B

Weak evidence from PAR-CLIP, PMID 21572407 (1):
PLPP3

Weak evidence from PAR-CLIP, PMID 22012620 (7):
- PRSS42P (serine protease 42, pseudogene)
- CSNK2A1 (casein kinase 2 alpha 1)
- TWF1 (twinfilin actin binding protein 1)
- ISLR2 (immunoglobulin superfamily containing leucine rich repeat 2)
- GPD1 (glycerol-3-phosphate dehydrogenase 1)
- LSAMP (limbic system associated membrane protein)
- PHF12 (PHD finger protein 12)

Weak evidence from PAR-CLIP, PMID 23446348 (1):
MECP2

Weak evidence from PAR-CLIP, PMID 23592263 (2):
- BICD2 (BICD cargo adaptor 2)
- SUMO2 (small ubiquitin like modifier 2)

Weak evidence from PAR-CLIP, PMID 24398324 (1):
SNRPB2

Weak evidence from PAR-CLIP, PMID 26701625 (3):
RELA CHERP H2AX
